MNXR186351: glutathione dehydrogenase (ascorbate)

Reaction: L-dehydroascorbic acid (MNXM1108062) + 2 glutathione (MNXM490899) = L-ascorbate (MNXM727871)
Not balanced or not checked.
EC numbers: 1.8.5.1 (glutathione dehydrogenase (ascorbate))

The same reaction in each source database:
- ModelSEED rxn45528: 2 GSH + Dehydroascorbate = L-Ascorbate + H+
